MNXR202177: reaction in the MetaNetX namespace

Reaction: S-adenosyl-L-homocysteine + 3-phenylpropanoic acid methyl ester = S-adenosyl-L-methionine + 3-phenylpropanoate
Mass and charge balanced.
Compounds:
- S-adenosyl-L-homocysteine (MNXM1102167; chebi:57856), C14H20N6O5S, charge 0, SMILES NC1=NC=NC2=C1N=CN2[C@@H]1O[C@H](CSCC[C@H]([NH3+])C(=O)[O-])[C@@H](O)[C@H]1O
- 3-phenylpropanoic acid methyl ester (MNXM127962; chebi:89875), C10H12O2, charge 0, SMILES COC(=O)CCC1=CC=CC=C1
- S-adenosyl-L-methionine (MNXM1363767; chebi:59789), C15H23N6O5S, charge 1, SMILES C[S+](CC[C@H]([NH3+])C(=O)[O-])C[C@H]1O[C@@H](N2C=NC3=C2N=CN=C3N)[C@H](O)[C@@H]1O
- 3-phenylpropanoate (MNXM1403; chebi:51057), C9H9O2, charge -1, SMILES O=C([O-])CCC1=CC=CC=C1

The same reaction in each source database:
- Rhea 74875: 3-phenylpropanoate + S-adenosyl-L-methionine = 3-phenylpropanoic acid methyl ester + S-adenosyl-L-homocysteine
